Regulated entity: LY96
Type: protein
Organism: Homo sapiens
Identifier: Q9Y6Y9
Protein name: Lymphocyte antigen 96

Curated causal relations that act on it:
1. CREB5 (Cyclic AMP-responsive element-binding protein 5) represses the expression of LY96 by transcriptional regulation (indirect).
  Evidence (PMID 21132541; Homo sapiens, gubernaculum testis): Our result verified CREB5 biological regulation module in the upstream of frontal cortex of HIVE-control patients (MAPKAPK3 activation; DGKG, LY96, TNFRSF11B inhibition) and downstream (ATP6V0E1, CFB, DGKG, MX1, TGFBR3 activation; LGALS3BP, RASGRP3, RDX, STAT1 inhibition),